Relations of Homo sapiens LINC00226 in Comparative Toxicogenomics Database, through Pathway Commons

LINC00226 is affected by formaldehyde [PMID 27905399].